st8sia4 (ZFIN:ZDB-GENE-060322-10)
GO-CAM causal activity model. Organism: Danio rerio.

Annotated activities:
- st8sia4 has alpha-N-acetylneuraminate alpha-2,8-sialyltransferase activity [sequence similarity: PMID 15843597]
- st8sia4 has sialyltransferase activity [direct assay: PMID 17462622]